Equation: acetoacetyl-CoA + L-isoleucine + ATP = tenuazonic acid + AMP + diphosphate + CoA + 2 H(+)
Participants:
- acetoacetyl-CoA [acetoacetyl-CoA(4−)]: CHEBI:57286; formula C25H36N7O18P3S, charge -4; SMILES CC(=O)CC(=O)SCCNC(=O)CCNC(=O)[C@H](O)C(C)(C)COP(=O)([O-])OP(=O)([O-])OC[C@H]1O[C@@H](n2cnc3c(N)ncnc32)[C@H](O)[C@@H]1OP(=O)([O-])[O-]
- L-isoleucine [L-isoleucine zwitterion]: CHEBI:58045; formula C6H13NO2, charge 0; SMILES CC[C@H](C)[C@H]([NH3+])C(=O)[O-]
- ATP [ATP(4−)]: CHEBI:30616; formula C10H12N5O13P3, charge -4; SMILES Nc1ncnc2c1ncn2[C@@H]1O[C@H](COP(=O)([O-])OP(=O)([O-])OP(=O)([O-])[O-])[C@@H](O)[C@H]1O
- tenuazonic acid [tenuazonic acid(1−)]: CHEBI:136842; formula C10H14NO3, charge -1; SMILES CC[C@H](C)[C@@H]1NC(=O)[C-](C(C)=O)C1=O
- AMP [adenosine 5'-monophosphate(2−)]: CHEBI:456215; formula C10H12N5O7P, charge -2; SMILES Nc1ncnc2c1ncn2[C@@H]1O[C@H](COP(=O)([O-])[O-])[C@@H](O)[C@H]1O
- diphosphate [diphosphate(3−)]: CHEBI:33019; formula HO7P2, charge -3; SMILES O=P([O-])([O-])OP(=O)([O-])O
- CoA [coenzyme A(4−)]: CHEBI:57287; formula C21H32N7O16P3S, charge -4; SMILES CC(C)(COP(=O)([O-])OP(=O)([O-])OC[C@H]1O[C@@H](n2cnc3c(N)ncnc32)[C@H](O)[C@@H]1OP(=O)([O-])[O-])[C@@H](O)C(=O)NCCC(=O)NCCS
- 2 x H(+) [hydron]: CHEBI:15378; formula H, charge 1; SMILES [H+]
Reaction SMILES (left to right): CC(=O)CC(=O)SCCNC(=O)CCNC(=O)[C@H](O)C(C)(C)COP(=O)([O-])OP(=O)([O-])OC[C@H]1O[C@@H](N2C=NC3=C2N=CN=C3N)[C@H](O)[C@@H]1OP(=O)([O-])[O-].CC[C@H](C)[C@H]([NH3+])C(=O)[O-].NC1=NC=NC2=C1N=CN2[C@@H]1O[C@H](COP(=O)([O-])OP(=O)([O-])OP(=O)([O-])[O-])[C@@H](O)[C@H]1O>>[H][C@@]1([C@@H](C)CC)NC(=O)[C-](C(C)=O)C1=O.NC1=NC=NC2=C1N=CN2[C@@H]1O[C@H](COP(=O)([O-])[O-])[C@@H](O)[C@H]1O.O=P([O-])([O-])OP(=O)([O-])O.CC(C)(COP(=O)([O-])OP(=O)([O-])OC[C@H]1O[C@@H](N2C=NC3=C2N=CN=C3N)[C@H](O)[C@@H]1OP(=O)([O-])[O-])[C@@H](O)C(=O)NCCC(=O)NCCS.[H+].[H+]
Status: approved, chemically balanced.

Enzymes curated in Swiss-Prot (4 proteins, 4 organisms):
- Botryobasidium botryosum (strain FD-172 SS1): TAS1 (A0A067MTM1; physiological direction left-to-right; experimental; PMID:36692171)
- Cordyceps militaris (strain CM01) (Caterpillar fungus): TAS1 (G3J9P0; physiological direction left-to-right; experimental; PMID:36692171)
- Gloeophyllum trabeum (strain ATCC 11539 / FP-39264 / Madison 617) (Brown rot fungus): TAS1 (S7RK07; physiological direction left-to-right; experimental; PMID:36692171)
- Pyricularia oryzae (strain 70-15 / ATCC MYA-4617 / FGSC 8958) (Rice blast fungus) (Magnaporthe oryzae): TAS1 (G4N137; physiological direction left-to-right; experimental; PMID:26503170, PMID:28820236, PMID:32565425)

Literature: PMID:26503170

Enzyme classification: EC 6.3.2.50, tenuazonic acid synthetase
Cross-references: MetaCyc RXN-18314; KEGG R11723
Rhea entry RHEA:52800.
